Reaction: D-ribulose 1,5-bisphosphate + CO2 = 2 (2R)-3-phosphoglycerate
Not balanced or not checked.
Compounds:
- D-ribulose 1,5-bisphosphate (MNXM1106709; chebi:57870), C5H8O11P2, charge -4, SMILES O=C(COP(=O)([O-])[O-])[C@H](O)[C@H](O)COP(=O)([O-])[O-]
- CO2 (MNXM13; chebi:16526), CO2, charge 0, SMILES O=C=O
- (2R)-3-phosphoglycerate (MNXM727604; chebi:58272), C3H4O7P, charge -3, SMILES O=C([O-])[C@H](O)COP(=O)([O-])[O-]

The same reaction in each source database:
- ModelSEED: CO2 + D-Ribulose 1,5-bisphosphate = 2 3-Phosphoglycerate

Names: RIBULOSE-BISPHOSPHATE-CARBOXYLASE-RXN; Ribulose-bisphosphate Carboxylase; reac_621; JM_Cre_124; ribulose-bisphosphate carboxylase
EC numbers: 4.1.1.39 (ribulose-bisphosphate carboxylase)
Source identifiers: ModelSEED rxn30767, ModelSEED rxn33875
MetaNetX MNXR179396
